enabled by sorbs2a Drer
Organism: Danio rerio
Type: Gene Ontology causal activity model

Activities:
1. activity of sorbs2a [genetic interaction: PMID 32808564]
   is causally upstream of or within regulation of heart rate [genetic interaction: PMID 32808564]

2. activity of sorbs2b [genetic interaction: PMID 32808564]
   is causally upstream of or within regulation of heart rate [genetic interaction: PMID 32808564]

Gene products: sorbs2a, sorbs2b